Regulon: ArgR regulon
Organism: Shewanella loihica PV-4
Source: RegPrecise 3
Regulator type: Transcription factor
Regulation mode: repressor (activator)
Size: 35 genes in 17 operons
Method: comparative genomics reconstruction; positions are relative to the first gene's start codon
Biological process: Arginine degradation; Arginine biosynthesis
Effector: Arginine
Regulator family: ArgR
Regulator locus tag: Shew_0866
Regulog: ArgR - Shewanellaceae

Regulated operons:
Operon SO0762
  Site: GCTGCATATAAATGCACC at -139 (score 5)
  SO0762 (Shew_0845): Isochorismate hydrolase (EC 3.3.2.1)
Operon astC-astA-astD-SO0620
  Sites: TGTGACTATATATTCATA at -304 (score 5); TCTGACTATTTATGCTCA at -244 (score 4)
  astC (Shew_0578): Acetylornithine aminotransferase (EC 2.6.1.11) / N-succinyl-L,L-diaminopimelate aminotransferase (EC 2.6.1.17) / Succinylornithine transaminase (EC 2.6.1.81)
  astA (Shew_0579): Arginine N-succinyltransferase (EC 2.3.1.109)
  astD (Shew_0580): Succinylglutamic semialdehyde dehydrogenase (EC 1.2.1.71)
  SO0620 (Shew_0581): Conserved hypothetical protein
Operon argB-argF-argG-argH
  Site: AATGCATAAAGATTCATT at -57 (score 4.9)
  argB (Shew_0203): Acetylglutamate kinase (EC 2.7.2.8)
  argF (Shew_0204): Ornithine carbamoyltransferase (EC 2.1.3.3)
  argG (Shew_0205): Argininosuccinate synthase (EC 6.3.4.5)
  argH (Shew_0206): Argininosuccinate lyase (EC 4.3.2.1)
Operon argW
  Site: CATGAATGGATATTCAGA at -90 (score 4.5)
  argW (Shew_2790): Predicted arginine uptake transporter, COG3314 family
Operon argE
  Site: TATGCAATAATATTGAAT at -53 (score 4.2)
  argE (Shew_0201): Acetylornithine deacetylase (EC 3.5.1.16)
Operon recN
  Site: ACTGTATAAAAATTCAGT at -61 (score 5.1)
  recN (Shew_1196): DNA repair protein RecN
Operon aprE
  Sites: TTCGAATAAATACTCAAA at -229 (score 4.2); TCTGCATAAAAATGCTCT at -166 (score 4.5)
  aprE (Shew_2443): Alkaline serine protease
Operon argA
  Site: TGTGAATTTAAATGCAAT at -80 (score 5.5)
  argA (Shew_3478): N-acetylglutamate synthase (EC 2.3.1.1)
Operon SO3392
  Site: TTTGAATGAACGTTCAAA at -83 (score 4.2)
  SO3392 (Shew_3098): NADH-dependent flavin oxidoreductase, Oye family
Operon argC
  Sites: TAAAAATATCTATTCAAT at -249 (score 3.7); ATTGCATAATTAGTTTGT at -228 (score 3.5)
  argC (Shew_0202): N-acetyl-gamma-glutamyl-phosphate reductase (EC 1.2.1.38)
Operon gltB-gltD
  Sites: TTTGTTAAATAATTCACT at -324 (score 3.8); TATGCAATAAAAATCACT at -303 (score 4.3)
  gltB (Shew_1032): Glutamate synthase [NADPH] large chain (EC 1.4.1.13)
  gltD (Shew_1031): Glutamate synthase [NADPH] small chain (EC 1.4.1.13)
Operon omp(Arg)
  Site: AGTGCATTTAAATTGAAG at -609 (score 4.7)
  omp(Arg) (Shew_2074): TonB-dependent receptor
Operon oadG-oadA-oadB
  Sites: ATTGCATAATCTTGCATA at -377 (score 4.3); ATTCAATTTTCAAGCAGA at -331 (score 4)
  oadG (Shew_1219): Oxaloacetate decarboxylase gamma chain (EC 4.1.1.3)
  oadA (Shew_1220): Oxaloacetate decarboxylase, alpha chain (EC 4.1.1.3)
  oadB (Shew_1221): Oxaloacetate decarboxylase, beta chain (EC 4.1.1.3)
Operon argR
  Site: CCTGAATTTTTATTCACA at -95 (score 5.1)
  argR (Shew_0866): Arginine metabolism transcriptional regulator ArgR
Operon potF-potG-potH-potI
  Site: ATTAGATATAAATTCATA at -179 (score 4.2)
  potF (Shew_0973): Putrescine ABC transporter, substrate-binding protein (TC 3.A.1.11.2)
  potG (Shew_0974): Putrescine ABC transporter, ATP-binding protein (TC 3.A.1.11.2)
  potH (Shew_0975): Putrescine ABC transporter, permease protein 1 (TC 3.A.1.11.2)
  potI (Shew_0976): Putrescine ABC transporter, permease protein 2 (TC 3.A.1.11.2)
Operon artI-artQ-artM
  Sites: AATGACTAAATAGTCATT at -103 (score 4.6); ATCGCATAAGTATTGACT at -82 (score 3.7)
  artI (Shew_3166): Arginine ABC transporter, substrate-binding protein
  artQ (Shew_3165): Arginine ABC transporter, permease protein
  artM (Shew_3164): Arginine ABC transporter, ATP-binding protein
Operon ilvG-ilvM-ilvE-ilvD-ilvA
  Site: AGTGATTATTAAATCACA at -166 (score 4.5)
  ilvG (Shew_0289): Acetolactate synthase large subunit (EC 2.2.1.6)
  ilvM (Shew_0290): Acetolactate synthase small subunit (EC 2.2.1.6)
  ilvE (Shew_0291): Branched-chain amino acid aminotransferase (EC 2.6.1.42)
  ilvD (Shew_0292): Dihydroxy-acid dehydratase (EC 4.2.1.9)
  ilvA (Shew_0293): Threonine dehydratase biosynthetic (EC 4.3.1.19)
